MNXR162074: Phospholipid: diacylglycerol acyltransferase (16:0/16:0/18:2(9Z,12Z))

Reaction: 1-22:6(4Z,7Z,10Z,13Z,16Z,19Z)-2-lysophosphatidylethanolamine (MNXM1091658) + Triacylglycerol (16:0/16:0/18:2(9Z,12Z)) (MNXM1094174) = Phosphatidylethanolamine(22:6(4Z,7Z,10Z,13Z,16Z,19Z)/18:2(9Z,12Z)) (MNXM1093916) + 1,2-dihexadecanoyl-sn-glycerol (MNXM3132)
Not balanced or not checked.
Compounds:
- 1-22:6(4Z,7Z,10Z,13Z,16Z,19Z)-2-lysophosphatidylethanolamine (MNXM1091658; biggM:1agpe226)
- Triacylglycerol (16:0/16:0/18:2(9Z,12Z)) (MNXM1094174; biggM:tag160160182n6)
- Phosphatidylethanolamine(22:6(4Z,7Z,10Z,13Z,16Z,19Z)/18:2(9Z,12Z)) (MNXM1093916; biggM:pe226n3182n6)
- 1,2-dihexadecanoyl-sn-glycerol (MNXM3132; chebi:82929), C35H68O5, charge 0, SMILES CCCCCCCCCCCCCCCC(=O)OC[C@H](CO)OC(=O)CCCCCCCCCCCCCCC

The same reaction in each source database:
- BiGG PLDAGAT_PALM_PALM_LNA_PE_16_c (Phospholipid: diacylglycerol acyltransferase (16:0/16:0/18:2(9Z,12Z))): 1-22:6(4Z,7Z,10Z,13Z,16Z,19Z)-2-lysophosphatidylethanolamine + Triacylglycerol (16:0/16:0/18:2(9Z,12Z)) = 1,2-Diacyl-sn-glycerol (dihexadecanoyl, n-C16:0) + Phosphatidylethanolamine(22:6(4Z,7Z,10Z,13Z,16Z,19Z)/18:2(9Z,12Z))
